A KEGG ortholog group

Functional classification:
* KEGG Orthology (KO) > Brite Hierarchies > Protein families: genetic information processing > DNA repair and recombination proteins
* DNA repair and recombination proteins > Prokaryotic type > DSBR (double strand breaks repair) > HR (homologous recombination) > RecFOR pathway proteins

This ortholog is DNA repair protein RadA/Sms.
KEGG ortholog K04485
Symbol: radA, sms

Genes in model organisms:
* Arabidopsis thaliana (thale cress): AT5G50340
* Escherichia coli K-12 MG1655: radA
* Bacillus subtilis subsp. subtilis 168: radA
* Oryza sativa japonica (Japanese rice): 4340150
* Mycobacterium tuberculosis H37Rv: radA
* Pseudomonas aeruginosa PAO1: radA
* Synechocystis sp. PCC 6803: sms

Cross-references:
* COG: COG1066

References:
* Beam CE et al. Role for radA/sms in recombination intermediate processing in Escherichia coli. J Bacteriol 184:6836-44 (2002) doi:10.1128/JB.184.24.6836-6844.2002
* Zhang L and He ZG. Radiation-sensitive gene A (RadA) targets DisA, DNA integrity scanning protein A, to negatively affect cyclic Di-AMP synthesis activity in Mycobacterium smegmatis. J Biol Chem 288:22426-36 (2013) doi:10.1074/jbc.M113.464883
